An enzyme

The enzyme described above: Deleted entry
EC 1.99.1.6
Class: Oxidoreductases > Other enzymes using O2 as oxidant (deleted subclass) > Hydroxylases (now covered by EC 1.14)

Comment:
- Deleted entry: steroid 11alpha-hydroxylase

History:
- EC 1.99.1.6 created 1961, deleted 1965
